Reaction: 2,3-dihydroxy-2,3-dihydrobenzoic acid (MNXM1107702) + pyruvate (MNXM23) = H(+) (MNXM1) + isochorismate (MNXM799) + H2O (WATER)
Mass and charge balanced.
Compounds:
- 2,3-dihydroxy-2,3-dihydrobenzoic acid (MNXM1107702; chebi:15941), C7H8O4, charge 0, SMILES O=C(O)C1=CC=CC(O)C1O
- pyruvate (MNXM23; chebi:15361), C3H3O3, charge -1, SMILES CC(=O)C(=O)[O-]
- H(+) (MNXM1; mnx:PROTON), H, charge 1, SMILES [H+]
- isochorismate (MNXM799; chebi:29780), C10H8O6, charge -2, SMILES C=C(O[C@H]1C=CC=C(C(=O)[O-])[C@@H]1O)C(=O)[O-]
- H2O (WATER; mnx:WATER), H2O, charge 0, SMILES [H]O[H]

The same reaction in each source database:
- BiGG: 2,3-Dihydro-2,3-dihydroxybenzoate + Pyruvate = H2O H2O + Isochorismate
- SABIO-RK: H2O + Isochorismate = Pyruvate + 2,3-Dihydro-2,3-dihydroxybenzoate
- VMH: Water + Isochorismate => Pyruvate + 2,3-Dihydro-2,3-dihydroxybenzoate

Names: Isochorismatase; isochorismatase
EC numbers: 3.3.2.1 (isochorismatase)
Source identifiers: BiGG ICHORT, SABIO-RK 2886, VMH ICHORT
MetaNetX MNXR191964
